MNXR206225: reaction in the MetaNetX namespace

Reaction: 1-Arachidonoyl-Glycero-3-Phosphocholine [side 1] + H(+) [side 2] + ADP [side 2] + phosphate [side 2] = 1-Arachidonoyl-Glycero-3-Phosphocholine [side 2] + ATP [side 2] + H2O [side 2]
Mass and charge balanced. Transport between compartments.

The same reaction in each source database:
- VMH PCHOLAR_HSABCt: Water [cytosol] + ATP [cytosol] + 1-Arachidonoyl-Glycero-3-Phosphocholine [cytosol] => h [cytosol] + ADP [cytosol] + hydrogenphosphate [cytosol] + 1-Arachidonoyl-Glycero-3-Phosphocholine [extracellular]
